MNXR104312: Selenocysteine lyase

Reaction: L-alanine + hydrogenselenide + pyridoxal 5'-phosphate + H(+) = pyridoxine 5'-phosphate + L-selenocysteine
Mass and charge balanced.
Compounds:
- L-alanine (MNXM1105732; chebi:57972), C3H7NO2, charge 0, SMILES C[C@H]([NH3+])C(=O)[O-]
- hydrogenselenide (MNXM1368697; chebi:29317), HSe, charge -1, SMILES [H][Se-]
- pyridoxal 5'-phosphate (MNXM161; chebi:597326), C8H8NO6P, charge -2, SMILES CC1=C(O)C(C=O)=C(COP(=O)([O-])[O-])C=N1
- H(+) (MNXM1; mnx:PROTON), H, charge 1, SMILES [H+]
- pyridoxine 5'-phosphate (MNXM454; chebi:58589), C8H10NO6P, charge -2, SMILES CC1=C(O)C(CO)=C(COP(=O)([O-])[O-])C=N1
- L-selenocysteine (MNXM732923; chebi:57843), C3H7NO2Se, charge 0, SMILES [NH3+][C@@H](C[SeH])C(=O)[O-]

The same reaction in each source database:
- BiGG SELCYSLY2 (Selenocysteine lyase): L-Alanine + H+ + Pyridoxal 5'-phosphate + Selenide = Pyridoxine 5'-phosphate + Selenocysteine
- BiGG SELCYSLY2_1 (Selenocysteine reductase): L-Alanine + Pyridoxal 5'-phosphate + Selenide = H+ + Pyridoxine 5'-phosphate + Selenocysteine
- BiGG SELCYSLY2_h (Selenocysteine reductase, chloroplast): H+ + Selenide + L-Alanine + Pyridoxal 5'-phosphate = Selenocysteine + Pyridoxine 5'-phosphate
- ModelSEED rxn35484 (Selenocysteine reductase; R_SELCYSLY2): Pyridoxine phosphate + Selenocysteine = Pyridoxal phosphate + L-Alanine + H+ + Selenide
- VMH SELCYSLY2: Pyridoxine 5-phosphate + selenocysteine => h + L-alanine + Pyridoxal 5-phosphate + Selenide
